FdhE protein (fdhE, PA4809)

Organism: Pseudomonas aeruginosa PAO1
Location: Cytoplasmic
General function: anaerobic respiration
Specific function: ferric iron binding, formate dehydrogenase (NAD+) activity

Gene Ontology
Component: cytoplasm
Function: ferric iron binding; formate dehydrogenase (NAD+) activity
Process: anaerobic respiration